hypothetical protein (PA4010)

Organism: Pseudomonas aeruginosa PAO1
Location: Cytoplasmic
General function: base-excision repair
Specific function: alkylbase DNA N-glycosylase activity, catalytic activity, DNA binding

Reactions
DNA-with-Alkylated-Adenines + Water => DNA-containing-aPurinic-Sites + 3-methyladenine

Gene Ontology
Function: alkylbase DNA N-glycosylase activity; catalytic activity; DNA binding
Process: base-excision repair